Tetrahydrofolylpolyglutamate biosynthesis in Escherichia coli (strain K12)

Class: Cofactor biosynthesis

Member: Dihydrofolate synthase/folylpolyglutamate synthase, gene folC (b2315), UniProt P08192, EC 6.3.2.12, 6.3.2.17
  7,8-dihydropteroate + L-glutamate + ATP = 7,8-dihydrofolate + ADP + phosphate + H(+) [RHEA:23584] PMID:18232714, PMID:1989505, PMID:2985605
  (6S)-5,6,7,8-tetrahydrofolyl-(gamma-L-Glu)(n) + L-glutamate + ATP = (6S)-5,6,7,8-tetrahydrofolyl-(gamma-L-Glu)(n+1) + ADP + phosphate + H(+) [RHEA:10580] PMID:18232714
  10-formyltetrahydrofolyl-(gamma-L-Glu)(n) + L-glutamate + ATP = 10-formyltetrahydrofolyl-(gamma-L-Glu)(n+1) + ADP + phosphate + H(+) [RHEA:51904] PMID:1989505, PMID:2985605
  (6R)-5,10-methylenetetrahydrofolyl-(gamma-L-Glu)(n) + L-glutamate + ATP = (6R)-5,10-methylenetetrahydrofolyl-(gamma-L-Glu)(n+1) + ADP + phosphate + H(+) [RHEA:51912] PMID:18232714
  Cofactors: Mg(2+)
  Evidence for the pathway: curator inference (PMID:2985605)
